MNXR153208: cold lipid A transport via vector (periplasm to extracellular)

Reaction: ((9Z)-hexadecenoyl-tetradecanoyl)-(Kdo)2-lipid A [side 1] = ((9Z)-hexadecenoyl-tetradecanoyl)-(Kdo)2-lipid A [side 2]
Mass and charge balanced. Transport between compartments.
Compounds:
- ((9Z)-hexadecenoyl-tetradecanoyl)-(Kdo)2-lipid A (MNXM738729; chebi:61522), C114H202N2O39P2, charge -6, SMILES CCCCCC/C=C\CCCCCCCC(=O)O[C@H](CCCCCCCCCCC)CC(=O)N[C@H]1[C@H](OC[C@H]2O[C@H](OP(=O)([O-])[O-])[C@H](NC(=O)C[C@H](O)CCCCCCCCCCC)[C@@H](OC(=O)C[C@H](O)CCCCCCCCCCC)[C@@H]2O)O[C@H](CO[C@]2(C(=O)[O-])C[C@@H](O[C@]3(C(=O)[O-])C[C@@H](O)[C@@H](O)[C@@H]([C@H](O)CO)O3)[C@@H](O)[C@@H]([C@H](O)CO)O2)[C@@H](OP(=O)([O-])[O-])[C@@H]1OC(=O)C[C@@H](CCCCCCCCCCC)OC(=O)CCCCCCCCCCCCC

The same reaction in each source database:
- ModelSEED rxn08218 (cold lipid A transport via vector (periplasm to extracellular); CLIPAtex; cold lipid A transport via vector): cold adapted KDO(2)-lipid (A) [outside] = cold adapted KDO(2)-lipid (A) [inside]
